MNXR112601: R09164

Reaction: Phenanthrene-4-carboxylate + CO2 = Phenanthrene-4,5-dicarboxylate
Mass and charge balanced.
Compounds:
- Phenanthrene-4-carboxylate (MNXM12628; chebi:81604), C15H10O2, charge 0, SMILES O=C(O)C1=CC=CC2=C1C1=C(C=CC=C1)C=C2
- CO2 (MNXM13; chebi:16526), CO2, charge 0, SMILES O=C=O
- Phenanthrene-4,5-dicarboxylate (MNXM9011; chebi:81603), C16H10O4, charge 0, SMILES O=C(O)C1=CC=CC2=C1C1=C(C=CC=C1C(=O)O)C=C2
EC numbers: 4.1.1.-

The same reaction in each source database:
- KEGG R09164: Phenanthrene-4,5-dicarboxylate <=> Phenanthrene-4-carboxylate + CO2
- ModelSEED rxn16026 (R09164): H+ + Phenanthrene-4,5-dicarboxylate = CO2 + Phenanthrene-4-carboxylate
